Pathway: lipopolysaccharide biosynthesis
Organism: Vibrio vulnificus (strain YJ016)

Class: Bacterial outer membrane biogenesis

Member: 2-dehydro-3-deoxyphosphooctonate aldolase, gene kdsA (VV0935), UniProt Q7MMY2, EC 2.5.1.55
  D-arabinose 5-phosphate + phosphoenolpyruvate + H2O = 3-deoxy-alpha-D-manno-2-octulosonate-8-phosphate + phosphate [RHEA:14053]
  Location: Cytoplasm
  Evidence for the pathway: by sequence model
Member: 3-deoxy-manno-octulosonate cytidylyltransferase, gene kdsB (VV2353), UniProt Q7MJ10, EC 2.7.7.38
  3-deoxy-alpha-D-manno-oct-2-ulosonate + CTP = CMP-3-deoxy-beta-D-manno-octulosonate + diphosphate [RHEA:23448]
  Location: Cytoplasm
  Function: Activates KDO (a required 8-carbon sugar) for incorporation into bacterial lipopolysaccharide in Gram-negative bacteria.
  Evidence for the pathway: by sequence model
